MNXR137169: ATP-dependent permease AUS1

Reaction: 4,4-dimethylzymosterol [side 1] = 4,4-dimethylzymosterol [side 2]
Mass and charge balanced. Transport between compartments.
Compounds:
- 4,4-dimethylzymosterol (MNXM728841; seedM:cpd15210)

The same reaction in each source database:
- ModelSEED rxn12861 (ATP-dependent permease AUS1; AUS1_4): 4,4-dimethylzymosterol [outside] = 4,4-dimethylzymosterol [inside]
